Pathway figure: Plasmalogen biosynthetic pathway showing therapeutic intervention
Paper: Membrane plasmalogen composition and cellular cholesterol regulation: a structure activity study. Rishikesh Mankidy, et al. Lipids Health Dis. 2010;9:62-62. PMC2902472, F3
Candidate Homo sapiens genes, from OCR of the figure and alias matching: GNPAT
